cholesterol biosynthesis II (via 24,25-dihydrolanosterol)

Organism: Mus musculus
Source: MouseCyc (gene list; steps from MetaCyc)

Identifier: PWY66-3
Pathway class: Sterol Biosynthesis
Sub-pathways: epoxysqualene biosynthesis
Linked pathways: lanosterol -> cholesterol biosynthesis III (via desmosterol) -> cholesterol biosynthesis I; (2E,6E)-farnesyl diphosphate -> trans, trans-farnesyl diphosphate biosynthesis
Expected taxonomic range: Metazoa
References: PMID 1872829, 13965665, 9291139, 1577721, 11969204, 5073750, 3746668, 16735517, 3356951, 2799854, 2043135, 3409414, 8161528, 7626636, 1940622, 11519011

Summary (from the reference record of this pathway):
The sequence of reactions in the cholesterol biosynthetic pathway may vary. This pathway shows one possible variant of cholesterol biosynthesis. This and other alternate routes exist because reduction of the carbon 24,25 double bond on the hydrocarbon side chain of the sterol ring structure by sterol Δ24-reductase can occur at multiple points in the pathway, giving rise to different intermediates. These intermediates, with or without a double bond in the hydrocarbon side chain, can serve as substrates for the other enzymes in the pathway. However, there is evidence that the preferred point of carbon 24,25 double bond reduction is directly after the isomerization of zymosterol [PMID 9291139], as shown in pathway cholesterol biosynthesis I. In [PMID 11519011] and reviewed in [PMID 11969204].

In the pathway shown here reduction of the carbon 24,25 double bond in the hydrocarbon side chain occurs at the point of lanosterol, producing 24,25-dihydrolanosterol. This compound is a substrate for the next enzyme in the pathway lanosterol 14 α-demethylase (cytochrome P450 51 protein) (reviewed in [PMID 11969204], in [PMID 1872829, 2799854, 3409414, 13965665]). Carbon monoxide has been shown to inhibit this enzyme, causing lanosterol and 24,25-dihydrolanosterol to accumulate [PMID 5073750, 9291139]. The antimycotic drugs ketoconazole and miconazole have also been shown to inhibit lanosterol 14 α-demethylase, resulting in an accumulation of 24,25-dihydrolanosterol [PMID 2043135, 9291139, 3356951]. Other azoles, oxygenated lanosterol derivatives, and their analogs, that inhibit this enzyme (as well as HMG-CoA reductase from the mevalonate pathway I) have been studied as possible cholesterol-lowering drugs [PMID 7626636, 3409414, 8161528, 1940622].

Reactions in order:
1. 2 (2E,6E)-farnesyl diphosphate => presqualene diphosphate + diphosphate (EC 2.5.1.21; 2.5.1.21-RXN)
2. presqualene diphosphate + NAD(P)H + H+ => squalene + NAD(P)+ + diphosphate (EC 2.5.1.21; RXN66-281)
3. squalene + NADPH + dioxygen => (3S)-2,3-epoxy-2,3-dihydrosqualene + NADP+ + H2O (EC 1.14.99.7; RXN66-282)
4. (3S)-2,3-epoxy-2,3-dihydrosqualene => lanosterol (EC 5.4.99.7; LANOSTEROL-SYNTHASE-RXN)
5. lanosterol + NADPH => 24,25-dihydrolanosterol + NADP+ (EC 1.3.1.72; RXN66-10)
6. 24,25-dihydrolanosterol + dioxygen + a reduced [NADPH-hemoprotein reductase] => 4,4-dimethyl-14α-hydroxymethyl-5α-cholesta-8-en-3β-ol + H2O + an oxidized [NADPH-hemoprotein reductase] (EC 1.14.13.70; RXN66-11)
7. 4,4-dimethyl-14α-hydroxymethyl-5α-cholesta-8-en-3β-ol + dioxygen + a reduced [NADPH-hemoprotein reductase] => 4,4-dimethyl-14α-formyl-5α-cholesta-8-en-3β-ol + 2 H2O + an oxidized [NADPH-hemoprotein reductase] (EC 1.14.13.70; RXN66-12)
8. 4,4-dimethyl-14α-formyl-5α-cholesta-8-en-3β-ol + dioxygen + a reduced [NADPH-hemoprotein reductase] => 4,4-dimethyl-5-α-cholesta-8,14-dien-3-β-ol + formate + H2O + an oxidized [NADPH-hemoprotein reductase] + H+ (EC 1.14.13.70; RXN66-13)
9. H+ + 4,4-dimethyl-5-α-cholesta-8,14-dien-3-β-ol + NADPH => 4,4-dimethyl-5α-cholesta-8-en-3-β-ol + NADP+ (EC 1.3.1.70; RXN66-14)
10. 4,4-dimethyl-5α-cholesta-8-en-3-β-ol + dioxygen + NAD(P)H => 4α-hydroxymethyl-4β-methyl-5α-cholesta-8-en-3β-ol + H2O + NAD(P)+ (EC 1.14.13.72; RXN66-15)
11. 4α-hydroxymethyl-4β-methyl-5α-cholesta-8-en-3β-ol + dioxygen + NAD(P)H => 4α-formyl-4β-methyl-5α-cholesta-8-en-3β-ol + 2 H2O + NAD(P)+ (EC 1.14.13.72; RXN66-16)
12. 4α-formyl-4β-methyl-5α-cholesta-8-en-3β-ol + dioxygen + NAD(P)H => 4α-carboxy-4β-methyl-5α-cholesta-8-en-3β-ol + H2O + NAD(P)+ (EC 1.14.13.72; RXN66-17)
13. 4α-carboxy-4β-methyl-5α-cholesta-8-en-3β-ol + NAD(P)+ => 4α-methyl-5α-cholesta-8-en-3-one + NAD(P)H + CO2 (EC 1.1.1.170; RXN66-18)
14. 4α-methyl-5α-cholesta-8-en-3-one + NADPH + H+ => 4α-methyl-cholesta-8-enol + NADP+ (EC 1.1.1.270; RXN66-19)
15. 4α-methyl-cholesta-8-enol + dioxygen + NAD(P)H => 4α-hydroxymethyl-5α-cholesta-8-en-3β-ol + H2O + NAD(P)+ (EC 1.14.13.72; RXN66-20)
16. 4α-hydroxymethyl-5α-cholesta-8-en-3β-ol + dioxygen + NAD(P)H => 4α-formyl-5α-cholesta-8-en-3β-ol + 2 H2O + NAD(P)+ (EC 1.14.13.72; RXN66-21)
17. 4α-formyl-5α-cholesta-8-en-3β-ol + dioxygen + NAD(P)H => 4α-carboxy-5α-cholesta-8-en-3β-ol + H2O + NAD(P)+ (EC 1.14.13.72; RXN66-22)
18. 4α-carboxy-5α-cholesta-8-en-3β-ol + NAD(P)+ => 5α-cholesta-8-en-3-one + CO2 + NAD(P)H (EC 1.1.1.170; RXN66-23)
19. H+ + 5α-cholesta-8-en-3-one + NADPH => zymostenol + NADP+ (EC 1.1.1.270; RXN66-24)
20. lathosterol <=> zymostenol (EC 5.3.3.5; RXN66-25)
21. lathosterol + NAD(P)H + dioxygen => 7-dehydrocholesterol + NAD(P)+ + H2O (EC 1.14.21.6; RXN66-322)
22. 7-dehydrocholesterol + NADPH + H+ => cholesterol + NADP+ (EC 1.3.1.21; RXN66-323)

Genes (8): Msmo1, Hsd17b7, Ebp, Dhcr7, Sqle, Fdft1, Sc5d, Lss
